MNXR183463: N-acyl-aromatic-L-amino acid amidohydrolase (carboxylate-forming)

Reaction: Aromatic amino acid + Carboxylic acid = N-Acyl-aromatic-L-amino acid + H2O
Not balanced or not checked.
Compounds:
- Aromatic amino acid (MNXM735840; keggC:C01021), C3H6NO2*, charge 0, SMILES [*]C[C@H](N)C(=O)O
- Carboxylic acid (MNXM739620; seedM:cpd00049), CHO2*, charge 0, SMILES [*]C(=O)O[H]
- N-Acyl-aromatic-L-amino acid (MNXM741770; keggC:C20735), C4H5NO3*2, charge 0, SMILES [*]C[C@H](NC([*])=O)C(=O)O
- H2O (WATER; mnx:WATER), H2O, charge 0, SMILES [H]O[H]

The same reaction in each source database:
- ModelSEED rxn40370 (N-acyl-aromatic-L-amino acid amidohydrolase (carboxylate-forming)): H2O + N-Acyl-aromatic-L-amino acid = Carboxylic acid + Aromatic amino acid
